Thyroid hormone biosynthesis in Canis lupus familiaris (Dog) (Canis familiaris)

Class: Hormone biosynthesis

Member: Dual oxidase 1, gene DUOX1, UniProt Q9MZF4, EC 1.-.-.-, 1.11.1.-, 1.6.3.1
  NADH + O2 + H(+) = H2O2 + NAD(+) [RHEA:11264] PMID:11822874
  NADPH + O2 + H(+) = H2O2 + NADP(+) [RHEA:11260] PMID:11822874
  NAADPH + O2 + H(+) = NAADP(+) + H2O2 [RHEA:86235]
  Regulation: The NADPH oxidase activity is calcium-dependent (PubMed:11822874). It is activated by release of cellular ATP which is promoted by bacterial infection (By similarity). Peroxidase activity is inhibited by aminobenzohydrazides (By similarity).
  Location: Apical cell membrane; Multi-pass membrane protein
  Function: Generates hydrogen peroxide (H2O2) which is required for the activity of thyroid peroxidase/TPO and lactoperoxidase/LPO (PubMed:11822874). Plays a role in thyroid hormone synthesis (By similarity). Also required for lactoperoxidase-mediated antimicrobial defense at the surface of mucosa (By similarity). Antimicrobial agent hypothiocyanite (OSCN-), which is produced by LPO from DUOX1-derived H2O2, promotes influenza virus inactivation by reducing viral binding to and entry into host cells (By similarity). Promotes antiviral immunity by increasing airway cytokine levels, promoting innate immune cell recruitment and reducing airway epithelial cell apoptosis (By similarity). In response to bacterial stimuli, activated by ATP and promotes EGFR/ERK signaling, ADAM17 activation, and EGFR ligand shedding, leading to enhanced CXCL8/IL8 expression and secretion in airway epithelia (By similarity). Synthesizes NAADP from its reduced NAADPH form which promotes Ca(2+) signaling during T cell activation (By similarity). In addition to its oxidase activity, has also been shown to have peroxidase activity through its N-terminal peroxidase-like domain (By similarity). However, another study showed that the isolated peroxidase-like domain does not bind heme and has no intrinsic peroxidase activity (By similarity).
Member: Thyroid peroxidase, gene TPO, UniProt Q8HYB7, EC 1.11.1.8
  2 iodide + H2O2 + 2 H(+) = diiodine + 2 H2O [RHEA:23336]
  [thyroglobulin]-L-tyrosine + iodide + H2O2 + H(+) = [thyroglobulin]-3-iodo-L-tyrosine + 2 H2O [RHEA:48956]
  [thyroglobulin]-3-iodo-L-tyrosine + iodide + H2O2 + H(+) = [thyroglobulin]-3,5-diiodo-L-tyrosine + 2 H2O [RHEA:48960]
  2 [thyroglobulin]-3,5-diiodo-L-tyrosine + H2O2 = [thyroglobulin]-L-thyroxine + [thyroglobulin]-dehydroalanine + 2 H2O [RHEA:48964]
  [thyroglobulin]-3-iodo-L-tyrosine + [thyroglobulin]-3,5-diiodo-L-tyrosine + H2O2 = [thyroglobulin]-3,3',5-triiodo-L-thyronine + [thyroglobulin]-dehydroalanine + 2 H2O [RHEA:48968]
  Cofactors: Ca(2+), heme b
  Location: Membrane; Single-pass type I membrane protein
  Function: Iodination and coupling of the hormonogenic tyrosines in thyroglobulin to yield the thyroid hormones T(3) and T(4).
